Bitter and sweet make tomato hard to (b)eat
Bitter and sweet make tomato hard to (b)eat. Yaohua You, et al. New Phytol. 2021 Apr;230(1):90-100. PMC8126962, F1

The tomato (Solanum lycopersicum) biosynthetic pathway of α‐tomatine from cholesterol. Chemical structures and names of several biosynthetic intermediates are provided. The arrows represent catalytic conversions, with the gene name (if characterized) provided above the solid blue arrows; dashed blue arrows represent catalytic conversions for which genes are currently unknown. Genes in colored boxes are in close physical proximity in a genomic cluster on tomato chromosomes 7 and 12. The red dashed boxes highlight three key components: the phytotoxic precursor tomatidine, the defense compound α‐tomatine, and the nonbitter breakdown product esculeoside A.

Text mining of the figure suggests these Mus musculus genes: Gal, oh, ac
